3,4-Dihydroxypyridine (cpd01877) in ModelSEED biochemistry

formula C5H5NO2, charge 0, mass 111.0; SMILES O=c1cc[nH]cc1O; InChIKey ZCUUVWCJGRQCMZ-UHFFFAOYSA-N

Synonyms: 3,4-dihydroxypyridin; 3-Hydroxy-4(1H)-pyridinone; 3-Hydroxy-4H-pyrid-4-one; 3-Hydroxypyridin-4(1H)-one; 3-hydroxy-4(1H)-pyridinone; 3-hydroxy-4-pyridone; 3-hydroxy-4H-pyrid-4-one; 3-hydroxy-4h-pyrid-4-one

KEGG C02932, C03927; MetaCyc 3-HYDROXY-4H-PYRID-4-ONE, DIHYDROXYPIRIDIN-CPD; ChEBI 28630, 29053

Formed in:
- H2O + L-Mimosine <=> L-Serine + 3,4-Dihydroxypyridine (rxn39457, EC 3.5.1.61)
- H2O + 3-(3,4-Dihydroxypyridin-1-yl)-L-alanine <=> L-Serine + 3,4-Dihydroxypyridine (rxn48829)
- 3,4-Dihydroxypyridine <=> 3,4-Dihydroxypyridine (rxn60746)
Consumed in:
- O-Acetyl-L-serine + 3,4-Dihydroxypyridine <=> Acetate + H+ + 3-(3,4-Dihydroxypyridin-1-yl)-L-alanine (rxn02862, EC 2.5.1.52)
- O-Acetyl-L-serine + 3,4-Dihydroxypyridine <=> Acetate + H+ + L-Mimosine (rxn24297, EC 2.5.1.52)